LINC00324 (Homo sapiens): relations recorded in Comparative Toxicogenomics Database

LINC00324 is affected by (+)-catechin [PMID 24763279]; (-)-epigallocatechin 3-gallate [PMID 22079256]; Zinc deficiency [PMID 19071009]; aflatoxin B1 [PMID 22100608, 27153756]; aristolochic acid A [PMID 33212167]; avobenzone [PMID 31016361]; benzo[a]pyrene [PMID 27901495, 32234424]; cisplatin [PMID 27392435]; cyclosporin A [PMID 27989131]; hydroquinone [PMID 31256213]; lead(0) [PMID 31636367]; paracetamol [PMID 26690555]; pentanal [PMID 26079696]; phenethyl isothiocyanate [PMID 26678675]; potassium chromate [PMID 22079256].